COP1 (COP1 E3 ubiquitin ligase)
Homo sapiens, CollecTRI2

Regulator class: other regulator or complex
Content: signed links from curated resources and from text mining of abstracts (ExTRI2); counts in brackets are statements of an increase or a decrease

Repressed targets (3):
- COP1 (COP1 E3 ubiquitin ligase): TRRUST; PMID 20062082
- MMP1 (matrix metallopeptidase 1): TRRUST; PMID 12615916
- PLAU (plasminogen activator, urokinase): TRRUST; PMID 12615916
